# ubiquitin conjugating enzyme E2 D1
Class: enzyme
Family: E2 ubiquitin-conjugating enzymes
Genes: human UBE2D1; mouse Ube2d1; rat Ube2d1

Ligands:
EN450 (binding; human; degrader; PMID 36898369)